# Autographiviridae exonuclease
KEGG ortholog K27297

Functional classification
  KEGG Orthology (KO) > Not Included in Pathway or Brite > Unclassified: genetic information processing > Viral proteins
